connective tissue growth factor (insulin-like growth factor-binding protein 8)
KEGG ortholog K06827
Symbol: CTGF, CCN2, IGFBP8

[Pathways]
- Apelin signaling pathway (map04371)
- Hippo signaling pathway (map04390)

[Diseases]
- Spondyloepimetaphyseal dysplasia (H02187)
- Kyphomelic dysplasia (H02873)

[Functional classification]
- KEGG Orthology (KO) > Brite Hierarchies > Protein families: genetic information processing > Membrane trafficking
- Membrane trafficking > Endocytosis > Others > Insulin-like growth factor-binding proteins

[Genes in model organisms]
- Homo sapiens (human): CCN2
- Mus musculus (house mouse): Ccn2
- Rattus norvegicus (rat): Ccn2
- Danio rerio (zebrafish): ccn2b, ccn2a

[Cross-references]
- GO: 0005520 0005178 0008201

[References]
- Bradham DM et al. Connective tissue growth factor: a cysteine-rich mitogen secreted by human vascular endothelial cells is related to the SRC-induced immediate early gene product CEF-10. J Cell Biol 114:1285-94 (1991) PMID:1654338
- de Winter P et al. Connective tissue growth factor: structure-function relationships of a mosaic, multifunctional protein. Growth Factors 26:80-91 (2008) doi:10.1080/08977190802025602
